Ortholog: anoctamin-10
KEGG ortholog K19327
Symbol: ANO10, TMEM16K

Diseases
* Autosomal recessive spinocerebellar ataxias (H01891)

Functional classification
* KEGG Orthology (KO) > Brite Hierarchies > Protein families: signaling and cellular processes > Ion channels
* Ion channels > Chloride channels > Chloride channel, calcium-activated (CaCC)

Genes in model organisms
* Homo sapiens (human): ANO10
* Mus musculus (house mouse): Ano10
* Drosophila melanogaster (fruit fly): Axs
* Saccharomyces cerevisiae (budding yeast): IST2
* Arabidopsis thaliana (thale cress): AT1G73020
* Rattus norvegicus (rat): Ano10
* Danio rerio (zebrafish): ano10b, ano10a
* Schizosaccharomyces pombe (fission yeast): ist2
* Oryza sativa japonica (Japanese rice): 4327675

Cross-references
* GO: 0005229
* TC: 1.A.17.1

References
* Schreiber R et al. Expression and function of epithelial anoctamins. J Biol Chem 285:7838-45 (2010) doi:10.1074/jbc.M109.065367
* Tian Y et al. Anoctamins are a family of Ca2+-activated Cl- channels. J Cell Sci 125:4991-8 (2012) doi:10.1242/jcs.109553
